NikR - Various betaproteobacteria
Various betaproteobacteria, RegPrecise 3

Biological process: Nickel homeostasis
Effector: Nickel ion, (Ni2+)
Regulator family: NikR
Regulator type: Transcription factor
Regulation mode: repressor
Genomes: Dechloromonas aromatica RCB (2 genes); Nitrosospira multiformis ATCC 25196 (2 genes)
Most common sites: GTATGAA-(13)-TTCATAC, GTATTAC-(13)-TTCCTAC

Regulated gene orthologs, most conserved first:
- omp_Ni (Predicted outer membrane nickel transporter, TonB-dependent family): 2 of 2 genomes (Daro_3944, Nmul_A1233)
- hoxN (high-affinity nickel-transporter, NiCoT family): 1 of 2 genomes (Daro_3945)
- nikR (Nickel responsive regulator NikR, CopG family): 1 of 2 genomes (Nmul_A1234)
